Organism: Homo sapiens
Source: PhosphoSitePlus regulatory sites

Modified sites with a known effect (3):
- S115 phosphorylation: ANAILGVsLAVCKAG | domain Enolase_N | function: enzymatic activity, inhibited | PMID 27153534
- S282 phosphorylation: QLADLYKsFIKDYPV | domain Enolase_C | function: enzymatic activity, inhibited | PMID 27153534
- S419 phosphorylation: RIEEELGsKAKFAGR | domain Enolase_C | process: cell growth, induced; signaling pathway regulation | PMID 26096821

Protein: ENO1 (enolase 1)
Protein type: Carbohydrate Metabolism - glycolysis and gluconeogenesis; EC 4.2.1.11; Lyase; Transcription, coactivator/corepressor
UniProt: P06733
